S-adenosyl-L-methionine:nogalonic-acid O-methyltransferase
KEGG reaction R06675

[Equation]
Nogalonate + S-Adenosyl-L-methionine <=> Methyl nogalonate + S-Adenosyl-L-homocysteine

[Compounds]
* S-Adenosyl-L-methionine (C00019, C15H22N6O5S)
* S-Adenosyl-L-homocysteine (C00021, C14H20N6O5S)
* Methyl nogalonate (C12415, C21H16O8)
* Nogalonate (C12416, C20H14O8)

[Substrate-product pairs]
* S-Adenosyl-L-methionine / S-Adenosyl-L-homocysteine (RC00003)
* Methyl nogalonate / Nogalonate (RC00460)

[Pathways]
* Biosynthesis of type II polyketide products (map01057)
* Metabolic pathways (map01100)
* Biosynthesis of secondary metabolites (map01110)

[Modules]
* Nogalavinone/aklavinone biosynthesis, deoxynogalonate/deoxyaklanonate => nogalavinone/aklavinone (M00781)

[Enzymes]
* (EC 2.1.1.-)

[Orthologs]
* O-methyltransferase / aklanonic acid methyltransferase (snoaC, dnrC, K15942)

[Comment]
* methyltransferase, snoaC
